Automatic matches of the figure's words to Homo sapiens gene names (unchecked): PRKAG1, PRKAG3, PRKAG2, PRKAA2, NKRF, UCP1, PPARGC1A, PRKAB1, PRKAA1, PRKAB2

Caption: Transcriptional regulation of fat metabolism and mitochondrial biogenesis via AMPK-PGC-1α–mediated pathway. PGC-1α, in combination with the nuclear hormone receptor PPAR-γ, promotes the expression of NRF, UCP-1, mtTFA, and components of the respiratory chain complex. mtTFA translocates to mitochondria where it regulates the expression of mitochondrial genes and mitochondrial DNA replication. AMPK, AMP-activated protein kinase; mtTFA, mitochondrial transcription factor A; NRF, nuclear respiratory; factor; pAMPK, phosphorylated AMPK; PGC-1α, peroxisome proliferator-activated receptor γ coactivator 1α ROS, reactive oxygen species; UCP-1, uncoupling protein 1.
Paper: Effect of Citrus Flavonoids, Naringin and Naringenin, on Metabolic Syndrome and Their Mechanisms of Action. M. Ashraful Alam, et al. Adv Nutr. 2014 Jul;5(4):404-417. PMC4085189, FIGURE 3
Pathway figure: Transcriptional regulation of fat metabolism and mitochondrial biogenesis via AMPK-PGC-1A–mediated pathway
